# ferredoxin--NADP+ reductase (ferredoxin-NADP+ reductase, LFNR1, UniProt Q9FKW6)

Organism: Arabidopsis thaliana
EC: 1.18.1.2

## Reactions catalysed
4 reduced ferredoxin [iron-sulfur] cluster => 4 oxidized ferredoxin [iron-sulfur] cluster + 4 Electron
2 NADP + 2 Hydrogen Ion + 4 Electron => 2 NADPH

## Function
Ferredoxin-NADP+ reductase lays a key role in regulating the relative amounts of cyclic and non-cyclic electron flow to meet the demands of the plant for ATP and reducing power (Uniprot ID: Q9FKW6). It requires FAD as a cofactor. In Arabidopsis thaliana, the leaf isozyme is encoded by two different genes (LFNR1, LFNR2).